Equation: L-threonylcarbamoyladenylate + adenosine(37) in tRNA = N(6)-L-threonylcarbamoyladenosine(37) in tRNA + AMP + H(+)
Participants:
- L-threonylcarbamoyladenylate [L-threonylcarbamoyladenylate(2−)]: CHEBI:73682; formula C15H19N6O11P, charge -2; SMILES C[C@@H](O)[C@H](NC(=O)OP(=O)([O-])OC[C@H]1O[C@@H](n2cnc3c(N)ncnc32)[C@H](O)[C@@H]1O)C(=O)[O-]
- adenosine(37) in tRNA: GENERIC:10162; reactive part AMP residue (CHEBI:74411, position 37)
- N(6)-L-threonylcarbamoyladenosine(37) in tRNA: GENERIC:10163; reactive part N(6)-L-threonylcarbamoyladenosine 5'-phosphate residue (CHEBI:74418, position 37)
- AMP [adenosine 5'-monophosphate(2−)]: CHEBI:456215; formula C10H12N5O7P, charge -2; SMILES Nc1ncnc2c1ncn2[C@@H]1O[C@H](COP(=O)([O-])[O-])[C@@H](O)[C@H]1O
- H(+) [hydron]: CHEBI:15378; formula H, charge 1; SMILES [H+]
Reaction SMILES (left to right): C[C@@H](O)[C@H](NC(=O)OP(=O)([O-])OC[C@H]1O[C@@H](N2C=NC3=C2N=CN=C3N)[C@H](O)[C@@H]1O)C(=O)[O-].*O[C@H]1[C@@H](O)[C@H](N2C=NC3=C2N=CN=C3N)O[C@@H]1COP(*)(=O)[O-]>>*O[C@H]1[C@@H](O)[C@H](N2C=NC3=C2N=CN=C3NC(=O)N[C@H](C(=O)[O-])[C@@H](C)O)O[C@@H]1COP(*)(=O)[O-].NC1=NC=NC2=C1N=CN2[C@@H]1O[C@H](COP(=O)([O-])[O-])[C@@H](O)[C@H]1O.[H+]
Status: approved, chemically balanced.

- Escherichia coli O7:K1 (strain IAI39 / ExPEC): tsaD (B7NJS7; by sequence model)
- Escherichia coli O8 (strain IAI1): tsaD (B7LZL4; by sequence model)
- Escherichia coli O81 (strain ED1a): tsaD (B7N068; by sequence model)
- Escherichia coli O9:H4 (strain HS): tsaD (A8A4M1; by sequence model)
- Escherichia fergusonii (strain ATCC 35469 / DSM 13698 / CCUG 18766 / IAM 14443 / JCM 21226 / LMG 7866 / NBRC 102419 / NCTC 12128 / CDC 0568-73): tsaD (B7LQD8; by sequence model)
- Fervidobacterium nodosum (strain ATCC 35602 / DSM 5306 / Rt17-B1): tsaD (A7HLB0; by sequence model)
- Francisella philomiragia subsp. philomiragia (strain ATCC 25017 / CCUG 19701 / FSC 153 / O#319-036): tsaD (B0TX13; by sequence model)
- Francisella tularensis subsp. holarctica (strain FTNF002-00 / FTA): tsaD (A7NEB6; by sequence model)
- Francisella tularensis subsp. holarctica (strain LVS): tsaD (Q2A1N0; by sequence model)
- Francisella tularensis subsp. holarctica (strain OSU18): tsaD (Q0BKC8; by sequence model)
- Francisella tularensis subsp. mediasiatica (strain FSC147): tsaD (B2SFD9; by sequence model)
- Francisella tularensis subsp. novicida (strain ATCC 15482 / CCUG 33449 / U112): tsaD (A0Q864; by sequence model)
- Francisella tularensis subsp. tularensis (strain FSC 198): tsaD (Q14JT2; by sequence model)
- Francisella tularensis subsp. tularensis (strain SCHU S4 / Schu 4): tsaD (Q5NIC9; by sequence model)
- Francisella tularensis subsp. tularensis (strain WY96-3418): tsaD (A4IWA2; by sequence model)
- Frankia alni (strain DSM 45986 / CECT 9034 / ACN14a): tsaD (Q0RM11; by sequence model)
- Frankia casuarinae (strain DSM 45818 / CECT 9043 / HFP020203 / CcI3): tsaD (Q2J9L8; by sequence model)
- Fusobacterium nucleatum subsp. nucleatum (strain ATCC 25586 / DSM 15643 / BCRC 10681 / CIP 101130 / JCM 8532 / KCTC 2640 / LMG 13131 / VPI 4355): tsaD (Q8RFX8; by sequence model)
- Gemmatimonas aurantiaca (strain DSM 14586 / JCM 11422 / NBRC 100505 / T-27): tsaD (C1A601; by sequence model)
- Geobacillus kaustophilus (strain HTA426): tsaD (Q5L3F6; by sequence model)
- Geobacillus thermodenitrificans (strain NG80-2): tsaD (A4IJU4; by sequence model)
- Geobacter metallireducens (strain ATCC 53774 / DSM 7210 / GS-15): tsaD (Q39W35; by sequence model)
- Geobacter sp. (strain M21): tsaD (C6E7C1; by sequence model)
- Geobacter sulfurreducens (strain ATCC 51573 / DSM 12127 / PCA): tsaD (Q74C11; by sequence model)
- Geotalea daltonii (strain DSM 22248 / JCM 15807 / FRC-32) (Geobacter daltonii): tsaD (B9M2S8; by sequence model)
- Geotalea uraniireducens (strain Rf4) (Geobacter uraniireducens): tsaD (A5G3X1; by sequence model)
- Gibberella zeae (strain ATCC MYA-4620 / CBS 123657 / FGSC 9075 / NRRL 31084 / PH-1) (Wheat head blight fungus) (Fusarium graminearum): KAE1 (Q4I5V2; by sequence model)
- Glaesserella parasuis serovar 5 (strain SH0165) (Haemophilus parasuis): tsaD (B8F7W7; by sequence model)
- Gloeobacter violaceus (strain ATCC 29082 / PCC 7421): tsaD (Q7NKX2; by sequence model)
- Gloeothece citriformis (strain PCC 7424) (Cyanothece sp. (strain PCC 7424)): tsaD (B7K765; by sequence model)
- Gluconobacter oxydans (strain 621H) (Gluconobacter suboxydans): tsaD (Q5FPS6; by sequence model)
- Granulibacter bethesdensis (strain ATCC BAA-1260 / CGDNIH1): tsaD (Q0BPC9; by sequence model)
- Haemophilus ducreyi (strain 35000HP / ATCC 700724): tsaD (Q9L7A5; by sequence model)
- Haemophilus influenzae (strain ATCC 51907 / DSM 11121 / KW20 / Rd): tsaD (P43764; by sequence model)
- Hahella chejuensis (strain KCTC 2396): tsaD (Q2S8V7; by sequence model)
- Halalkalibacterium halodurans (strain ATCC BAA-125 / DSM 18197 / FERM 7344 / JCM 9153 / C-125) (Bacillus halodurans): tsaD (Q9KFD3; by sequence model)
- Haloarcula marismortui (strain ATCC 43049 / DSM 3752 / JCM 8966 / VKM B-1809) (Halobacterium marismortui): rrnAC2490 (P36174; by sequence model)
- Halobacterium salinarum (strain ATCC 700922 / JCM 11081 / NRC-1) (Halobacterium halobium): VNG_2045G (Q9HNL6; by sequence model)
- Haloquadratum walsbyi (strain DSM 16790 / HBSQ001): HQ_1341A (Q18KI0; by sequence model)
- Halorhodospira halophila (strain DSM 244 / SL1) (Ectothiorhodospira halophila (strain DSM 244 / SL1)): tsaD (A1WZH8; by sequence model)
- Hamiltonella defensa subsp. Acyrthosiphon pisum (strain 5AT): tsaD (C4K3R9; by sequence model)
- Helicobacter acinonychis (strain Sheeba): tsaD (Q17Z01; by sequence model)
- Helicobacter hepaticus (strain ATCC 51449 / 3B1): tsaD (Q7VF36; by sequence model)
- Helicobacter pylori (strain ATCC 700392 / 26695) (Campylobacter pylori): tsaD (P55996; by sequence model)
- Helicobacter pylori (strain DSM 105292 / G27): tsaD (B5Z9L4; by sequence model)
- Helicobacter pylori (strain J99 / ATCC 700824) (Campylobacter pylori J99): tsaD (Q9ZJ27; by sequence model)
- Helicobacter pylori (strain P12): tsaD (B6JP93; by sequence model)
- Helicobacter pylori (strain Shi470): tsaD (B2UW00; by sequence model)
- Herminiimonas arsenicoxydans: tsaD (A4G2A7; by sequence model)
- Histophilus somni (strain 2336) (Haemophilus somnus): tsaD (B0USH5; by sequence model)
- Homo sapiens (Human): OSGEPL1 (Q9H4B0; curator inference; PMID:29760464, PMID:32047918); OSGEP (Q9NPF4; curator inference; PMID:28805828)
- Hydrogenovibrio crunogenus (strain DSM 25203 / XCL-2) (Thiomicrospira crunogena): tsaD (Q31EM1; by sequence model)
- Hyperthermus butylicus (strain DSM 5456 / JCM 9403 / PLM1-5): kae1 (A2BJY9; by sequence model)
- Hyphomonas neptunium (strain ATCC 15444): tsaD (Q0C5X3; by sequence model)
- Idiomarina loihiensis (strain ATCC BAA-735 / DSM 15497 / L2-TR): tsaD (Q5QY46; by sequence model)
- Ignicoccus hospitalis (strain KIN4/I / DSM 18386 / JCM 14125): kae1 (A8A948; by sequence model)
- Jannaschia sp. (strain CCS1): tsaD (Q28JW5; by sequence model)
- Kineococcus radiotolerans (strain ATCC BAA-149 / DSM 14245 / SRS30216): tsaD (A6W504; by sequence model)
- Klebsiella pneumoniae subsp. pneumoniae (strain ATCC 700721 / MGH 78578): tsaD (A6TE46; by sequence model)
- Klebsiella variicola (strain 342) (Klebsiella pneumoniae): tsaD (B5XU22; by sequence model)
- Kluyveromyces lactis (strain ATCC 8585 / CBS 2359 / DSM 70799 / NBRC 1267 / NRRL Y-1140 / WM37) (Yeast) (Candida sphaerica): KAE1 (Q6CJ48; by sequence model)
- Koribacter versatilis (strain Ellin345): tsaD (Q1IUF1; by sequence model)
- Kosmotoga olearia (strain ATCC BAA-1733 / DSM 21960 / TBF 19.5.1): tsaD (C5CD32; by sequence model)
- Lacticaseibacillus casei (strain BL23) (Lactobacillus casei): tsaD (B3W9X7; by sequence model)
- Lacticaseibacillus paracasei (strain ATCC 334 / BCRC 17002 / CCUG 31169 / CIP 107868 / KCTC 3260 / NRRL B-441) (Lactobacillus paracasei): tsaD (Q035Y0; by sequence model)
- Lactiplantibacillus plantarum (strain ATCC BAA-793 / NCIMB 8826 / WCFS1) (Lactobacillus plantarum): tsaD (Q88YN0; by sequence model)
- Lactobacillus acidophilus (strain ATCC 700396 / NCK56 / N2 / NCFM): tsaD (Q5FLZ3; by sequence model)
- Lactobacillus delbrueckii subsp. bulgaricus (strain ATCC 11842 / DSM 20081 / BCRC 10696 / JCM 1002 / NBRC 13953 / NCIMB 11778 / NCTC 12712 / WDCM 00102 / Lb 14): tsaD (Q1G933; by sequence model)
- Lactobacillus delbrueckii subsp. bulgaricus (strain ATCC BAA-365 / Lb-18): tsaD (Q048X8; by sequence model)
- Lactobacillus gasseri (strain ATCC 33323 / DSM 20243 / BCRC 14619 / CIP 102991 / JCM 1131 / KCTC 3163 / NCIMB 11718 / NCTC 13722 / AM63): tsaD (Q045T6; by sequence model)
- Lactobacillus johnsonii (strain CNCM I-12250 / La1 / NCC 533): tsaD (Q74KY8; by sequence model)
- Lactococcus lactis subsp. cremoris (strain MG1363): tsaD (A2RI22; by sequence model)
- Lactococcus lactis subsp. cremoris (strain SK11): tsaD (Q032D4; by sequence model)
- Lactococcus lactis subsp. lactis (strain IL1403) (Streptococcus lactis): tsaD (Q9CIR1; by sequence model)
- Laribacter hongkongensis (strain HLHK9): tsaD (C1DB12; by sequence model)
- Latilactobacillus sakei subsp. sakei (strain 23K) (Lactobacillus sakei subsp. sakei): tsaD (Q38YS5; by sequence model)
- Lawsonia intracellularis (strain PHE/MN1-00): tsaD (Q1MRF2; by sequence model)
- Legionella pneumophila (strain Corby): tsaD (A5IEF9; by sequence model)
- Legionella pneumophila (strain Lens): tsaD (Q5WU89; by sequence model)
- Legionella pneumophila (strain Paris): tsaD (Q5X2T1; by sequence model)
- Legionella pneumophila subsp. pneumophila (strain Philadelphia 1 / ATCC 33152 / DSM 7513): tsaD (Q5ZT08; by sequence model)
- Leifsonia xyli subsp. xyli (strain CTCB07): tsaD (Q6AD38; by sequence model)
- Leptospira borgpetersenii serovar Hardjo-bovis (strain JB197): tsaD (Q04RH4; by sequence model)
- Leptospira borgpetersenii serovar Hardjo-bovis (strain L550): tsaD (Q053A4; by sequence model)
- Leptospira interrogans serogroup Icterohaemorrhagiae serovar Lai (strain 56601): tsaD (Q8F661; by sequence model)
- Leptospira interrogans serogroup Icterohaemorrhagiae serovar copenhageni (strain Fiocruz L1-130): tsaD (Q72Q12; by sequence model)
- Leuconostoc mesenteroides subsp. mesenteroides (strain ATCC 8293 / DSM 20343 / BCRC 11652 / CCM 1803 / JCM 6124 / NCDO 523 / NBRC 100496 / NCIMB 8023 / NCTC 12954 / NRRL B-1118 / 37Y): tsaD (Q03VB0; by sequence model)
- Levilactobacillus brevis (strain ATCC 367 / BCRC 12310 / CIP 105137 / JCM 1170 / LMG 11437 / NCIMB 947 / NCTC 947) (Lactobacillus brevis): tsaD (Q03SR5; by sequence model)
- Ligilactobacillus salivarius (strain UCC118) (Lactobacillus salivarius): tsaD (Q1WSV5; by sequence model)
- Limosilactobacillus fermentum (strain NBRC 3956 / LMG 18251) (Lactobacillus fermentum): tsaD (B2GAG0; by sequence model)
- Limosilactobacillus reuteri (strain DSM 20016) (Lactobacillus reuteri): tsaD (A5VID8; by sequence model)
- Limosilactobacillus reuteri subsp. reuteri (strain JCM 1112) (Lactobacillus reuteri): tsaD (B2G5W6; by sequence model)
- Listeria innocua serovar 6a (strain ATCC BAA-680 / CLIP 11262): tsaD (Q929U3; by sequence model)
- Listeria monocytogenes serotype 4b (strain CLIP80459): tsaD (C1KX28; by sequence model)
- Listeria monocytogenes serotype 4b (strain F2365): tsaD (Q71XT8; by sequence model)
- Listeria monocytogenes serovar 1/2a (strain ATCC BAA-679 / EGD-e): tsaD (Q8Y5I7; by sequence model)
- Listeria welshimeri serovar 6b (strain ATCC 35897 / DSM 20650 / CCUG 15529 / CIP 8149 / NCTC 11857 / SLCC 5334 / V8): tsaD (A0AKI2; by sequence model)
- Magnetococcus marinus (strain ATCC BAA-1437 / JCM 17883 / MC-1): tsaD (A0L5L8; by sequence model)
- Malacoplasma penetrans (strain HF-2) (Mycoplasma penetrans): tsaD (Q8EUQ9; by sequence model)
- Mannheimia haemolytica (Pasteurella haemolytica): tsaD (P36175; by sequence model)
- Mannheimia succiniciproducens (strain KCTC 0769BP / MBEL55E): tsaD (Q65RP0; by sequence model)
- Maricaulis maris (strain MCS10) (Caulobacter maris): tsaD (Q0ATQ2; by sequence model)
- Maridesulfovibrio salexigens (strain ATCC 14822 / DSM 2638 / NCIMB 8403 / VKM B-1763) (Desulfovibrio salexigens): tsaD (C6BTU8; by sequence model)
- Marinobacter nauticus (strain ATCC 700491 / DSM 11845 / VT8) (Marinobacter aquaeolei): tsaD (A1TYE0; by sequence model)
- Marinomonas sp. (strain MWYL1): tsaD (A6VU47; by sequence model)
- Mesomycoplasma hyopneumoniae (strain 232) (Mycoplasma hyopneumoniae): tsaD (Q5ZZQ1; by sequence model)
- Mesomycoplasma hyopneumoniae (strain 7448) (Mycoplasma hyopneumoniae): tsaD (Q4A792; by sequence model)
- Mesomycoplasma hyopneumoniae (strain J / ATCC 25934 / NCTC 10110) (Mycoplasma hyopneumoniae): tsaD (Q4A952; by sequence model)
- Mesoplasma florum (strain ATCC 33453 / NBRC 100688 / NCTC 11704 / L1) (Acholeplasma florum): tsaD (Q6F0Y1; by sequence model)
- Mesorhizobium japonicum (strain LMG 29417 / CECT 9101 / MAFF 303099) (Mesorhizobium loti (strain MAFF 303099)): tsaD (Q98EI6; by sequence model)
- Metallosphaera sedula (strain ATCC 51363 / DSM 5348 / JCM 9185 / NBRC 15509 / TH2): kae1 (A4YIW0; by sequence model)
- Metamycoplasma arthritidis (strain 158L3-1) (Mycoplasma arthritidis): tsaD (B3PND6; by sequence model)
- Methanobrevibacter smithii (strain ATCC 35061 / DSM 861 / OCM 144 / PS): Msm_1198 (A5UMH5; by sequence model)
- Methanocaldococcus jannaschii (strain ATCC 43067 / DSM 2661 / JAL-1 / JCM 10045 / NBRC 100440) (Methanococcus jannaschii): MJ1130 (Q58530; by sequence model)
- Methanocella arvoryzae (strain DSM 22066 / NBRC 105507 / MRE50): kae1 (Q0W2P3; by sequence model)
- Methanococcoides burtonii (strain DSM 6242 / NBRC 107633 / OCM 468 / ACE-M): kae1 (Q12WQ7; by sequence model)
- Methanococcus maripaludis (strain C5 / ATCC BAA-1333): MmarC5_1222 (A4FZ86; by sequence model)
- Methanococcus maripaludis (strain C6 / ATCC BAA-1332): MmarC6_0494 (A9A6L6; by sequence model)
- Methanococcus maripaludis (strain C7 / ATCC BAA-1331): MmarC7_1414 (A6VJ51; by sequence model)
- Methanococcus maripaludis (strain DSM 14266 / JCM 13030 / NBRC 101832 / S2 / LL): MMP0415 (Q6M056; by sequence model)
- Methanococcus vannielii (strain ATCC 35089 / DSM 1224 / JCM 13029 / OCM 148 / SB): Mevan_1404 (A6US28; by sequence model)
- Methanocorpusculum labreanum (strain ATCC 43576 / DSM 4855 / Z): Mlab_0653 (A2SR70; by sequence model)
- Methanoculleus marisnigri (strain ATCC 35101 / DSM 1498 / JR1): Memar_2247 (A3CXS0; by sequence model)
- Methanopyrus kandleri (strain AV19 / DSM 6324 / JCM 9639 / NBRC 100938): kae1 (Q8TVD4; by sequence model)
- Methanosarcina acetivorans (strain ATCC 35395 / DSM 2834 / JCM 12185 / C2A): MA_3705 (Q8TJS2; by sequence model)
- Methanosarcina barkeri (strain Fusaro / DSM 804): Mbar_A0279 (Q46FS9; by sequence model)
- Methanosarcina mazei (strain ATCC BAA-159 / DSM 3647 / Goe1 / Go1 / JCM 11833 / OCM 88) (Methanosarcina frisia): MM_0602 (Q8PZ92; by sequence model)
- Methanosphaera stadtmanae (strain ATCC 43021 / DSM 3091 / JCM 11832 / MCB-3): Msp_0013 (Q2NIA4; by sequence model)
- Methanospirillum hungatei JF-1 (strain ATCC 27890 / DSM 864 / NBRC 100397 / JF-1): Mhun_2868 (Q2FS43; by sequence model)
- Methanothermobacter thermautotrophicus (strain ATCC 29096 / DSM 1053 / JCM 10044 / NBRC 100330 / Delta H) (Methanobacterium thermoautotrophicum): MTH_1425 (O27476; by sequence model)
- Methanothrix thermoacetophila (strain DSM 6194 / JCM 14653 / NBRC 101360 / PT) (Methanosaeta thermophila): kae1 (A0B5S0; by sequence model)
- Methylibium petroleiphilum (strain ATCC BAA-1232 / LMG 22953 / PM1): tsaD (A2SFL8; by sequence model)
- Methylobacillus flagellatus (strain ATCC 51484 / DSM 6875 / VKM B-1610 / KT): tsaD (Q1GYU4; by sequence model)
- Methylobacterium nodulans (strain LMG 21967 / CNCM I-2342 / ORS 2060): tsaD (B8IBT1; by sequence model)
- Methylobacterium sp. (strain 4-46): tsaD (B0UPD3; by sequence model)
- Methylocapsa acidiphila: tsaD (Q2VNJ2; by sequence model)
- Methylocella silvestris (strain DSM 15510 / CIP 108128 / LMG 27833 / NCIMB 13906 / BL2): tsaD (B8EJI6; by sequence model)
- Methylococcus capsulatus (strain ATCC 33009 / NCIMB 11132 / Bath): tsaD (Q602S1; by sequence model)
- Methylorubrum extorquens (strain CM4 / NCIMB 13688) (Methylobacterium extorquens): tsaD (B7KZD5; by sequence model)
- Methylorubrum extorquens (strain PA1) (Methylobacterium extorquens): tsaD (A9W0N8; by sequence model)
- Methylorubrum populi (strain ATCC BAA-705 / NCIMB 13946 / BJ001) (Methylobacterium populi): tsaD (B1Z700; by sequence model)
- Microcystis aeruginosa (strain NIES-843 / IAM M-2473): tsaD (B0JJJ4; by sequence model)
- Moorella thermoacetica (strain ATCC 39073 / JCM 9320): tsaD (Q2RGJ3; by sequence model)
- Mus musculus (Mouse): Osgepl1 (Q6PEB4; by sequence model); Osgep (Q8BWU5; by sequence model)
- Mycobacterium avium (strain 104): tsaD (A0QKR4; by sequence model)
- Mycobacterium bovis (strain ATCC BAA-935 / AF2122/97): tsaD (P65802; by sequence model)
- Mycobacterium bovis (strain BCG / Pasteur 1173P2): tsaD (A1KPB0; by sequence model)
- Mycobacterium bovis (strain BCG / Tokyo 172 / ATCC 35737 / TMC 1019): tsaD (C1AHN2; by sequence model)
- Mycobacterium leprae (strain TN): tsaD (P37969; by sequence model)
- Mycobacterium sp. (strain JLS): tsaD (A3PVQ4; by sequence model)
- Mycobacterium sp. (strain KMS): tsaD (A1UC23; by sequence model)
- Mycobacterium sp. (strain MCS): tsaD (Q1BCX0; by sequence model)
- Mycobacterium tuberculosis (strain ATCC 25177 / H37Ra): tsaD (A5U894; by sequence model)
- Mycobacterium tuberculosis (strain ATCC 25618 / H37Rv): tsaD (P9WHT7; by sequence model)
- Mycobacterium tuberculosis (strain CDC 1551 / Oshkosh): tsaD (P9WHT6; by sequence model)
- Mycobacterium ulcerans (strain Agy99): tsaD (A0PME7; by sequence model)
- Mycobacteroides abscessus (strain ATCC 19977 / DSM 44196 / CCUG 20993 / CIP 104536 / JCM 13569 / NCTC 13031 / TMC 1543 / L948) (Mycobacterium abscessus): tsaD (B1MG63; by sequence model)
- Mycolicibacterium gilvum (strain PYR-GCK) (Mycobacterium gilvum (strain PYR-GCK)): tsaD (A4TEN0; by sequence model)
- Mycolicibacterium paratuberculosis (strain ATCC BAA-968 / K-10) (Mycobacterium paratuberculosis): tsaD (Q73S13; by sequence model)
- Mycolicibacterium smegmatis (strain ATCC 700084 / mc(2)155) (Mycobacterium smegmatis): tsaD (A0QSS1; by sequence model)
- Mycolicibacterium vanbaalenii (strain DSM 7251 / JCM 13017 / BCRC 16820 / KCTC 9966 / NRRL B-24157 / PYR-1) (Mycobacterium vanbaalenii): tsaD (A1T571; by sequence model)
- Mycoplasma capricolum subsp. capricolum (strain California kid / ATCC 27343 / NCTC 10154): tsaD (Q2SR45; by sequence model)
- Mycoplasma mobile (strain ATCC 43663 / 163K / NCTC 11711) (Mesomycoplasma mobile): tsaD (Q6KIG0; by sequence model)
- Mycoplasmoides gallisepticum (strain R(low / passage 15 / clone 2)) (Mycoplasma gallisepticum): tsaD (Q7NB15; by sequence model)
- Mycoplasmoides genitalium (strain ATCC 33530 / DSM 19775 / NCTC 10195 / G37) (Mycoplasma genitalium): tsaD (P47292; by sequence model)
- Mycoplasmoides pneumoniae (strain ATCC 29342 / M129 / Subtype 1) (Mycoplasma pneumoniae): tsaD (P75055; by sequence model)
- Mycoplasmopsis agalactiae (strain NCTC 10123 / CIP 59.7 / PG2) (Mycoplasma agalactiae): tsaD (A5IYB2; by sequence model)
- Mycoplasmopsis pulmonis (strain UAB CTIP) (Mycoplasma pulmonis): tsaD (Q98R92; by sequence model)
- Mycoplasmopsis synoviae (strain 53) (Mycoplasma synoviae): tsaD (Q4A734; by sequence model)
- Nanoarchaeum equitans (strain Kin4-M): kae1 (Q74M58; by sequence model)
- Natronomonas pharaonis (strain ATCC 35678 / DSM 2160 / CIP 103997 / JCM 8858 / NBRC 14720 / NCIMB 2260 / Gabara) (Halobacterium pharaonis): NP_5070A (Q3IMN2; by sequence model)
- Nautilia profundicola (strain ATCC BAA-1463 / DSM 18972 / AmH): tsaD (B9L7R7; by sequence model)
- Neisseria gonorrhoeae (strain ATCC 700825 / FA 1090): tsaD (Q5FAC2; by sequence model)
- Neisseria gonorrhoeae (strain NCCP11945): tsaD (B4RQ33; by sequence model)
- Neisseria meningitidis: tsaD (Q30BK9; by sequence model)
- Neisseria meningitidis serogroup A / serotype 4A (strain DSM 15465 / Z2491): tsaD (A1IQ95; by sequence model)
- Neisseria meningitidis serogroup B (strain ATCC BAA-335 / MC58): tsaD (Q9JY06; by sequence model)
- Neisseria meningitidis serogroup C / serotype 2a (strain ATCC 700532 / DSM 15464 / FAM18): tsaD (A1KS96; by sequence model)
- Nematostella vectensis (Starlet sea anemone): osgep (A7SXZ6; by sequence model)
- Neurospora crassa (strain ATCC 24698 / 74-OR23-1A / CBS 708.71 / DSM 1257 / FGSC 987): gpe-1 (Q7S745; by sequence model)
- Nitratidesulfovibrio vulgaris (strain ATCC 29579 / DSM 644 / CCUG 34227 / NCIMB 8303 / VKM B-1760 / Hildenborough) (Desulfovibrio vulgaris): tsaD (Q72B00; by sequence model)
- Nitratidesulfovibrio vulgaris (strain DP4) (Desulfovibrio vulgaris): tsaD (A1VD24; by sequence model)
- Nitratiruptor sp. (strain SB155-2): tsaD (A6Q5L0; by sequence model)
- Nitrobacter hamburgensis (strain DSM 10229 / NCIMB 13809 / X14): tsaD (Q1QQP6; by sequence model)
- Nitrobacter winogradskyi (strain ATCC 25391 / DSM 10237 / CIP 104748 / NCIMB 11846 / Nb-255): tsaD (Q3SVF4; by sequence model)
- Nitrosococcus oceani (strain ATCC 19707 / BCRC 17464 / JCM 30415 / NCIMB 11848 / C-107): tsaD (Q3JF13; by sequence model)
- Nitrosomonas europaea (strain ATCC 19718 / CIP 103999 / KCTC 2705 / NBRC 14298): tsaD (Q82XN2; by sequence model)
- Nitrosomonas eutropha (strain DSM 101675 / C91 / Nm57): tsaD (Q0AJ91; by sequence model)
- Nitrosospira multiformis (strain ATCC 25196 / NCIMB 11849 / C 71): tsaD (Q2Y7B6; by sequence model)
- Nocardia farcinica (strain IFM 10152): tsaD (Q5Z1G2; by sequence model)
- Nocardioides sp. (strain ATCC BAA-499 / JS614): tsaD (A1SMX2; by sequence model)
- Nostoc punctiforme (strain ATCC 29133 / PCC 73102): tsaD (B2J588; by sequence model)
- Nostoc sp. (strain PCC 7120 / SAG 25.82 / UTEX 2576): tsaD (Q8Z0I6; by sequence model)
- Novosphingobium aromaticivorans (strain ATCC 700278 / DSM 12444 / CCUG 56034 / CIP 105152 / NBRC 16084 / F199): tsaD (Q2G4K2; by sequence model)
- Oceanobacillus iheyensis (strain DSM 14371 / CIP 107618 / JCM 11309 / KCTC 3954 / HTE831): tsaD (Q8ESI6; by sequence model)
- Oenococcus oeni (strain ATCC BAA-331 / PSU-1): tsaD (Q04E61; by sequence model)
- Oleidesulfovibrio alaskensis (strain ATCC BAA-1058 / DSM 17464 / G20) (Desulfovibrio alaskensis): tsaD (Q30ZN1; by sequence model)
- Onion yellows phytoplasma (strain OY-M): tsaD (Q6YPZ6)
- Orientia tsutsugamushi (strain Boryong) (Rickettsia tsutsugamushi): tsaD (A5CE49; by sequence model)
- Orientia tsutsugamushi (strain Ikeda) (Rickettsia tsutsugamushi): tsaD (B3CRT6; by sequence model)
- Paenarthrobacter aurescens (strain TC1): tsaD (A1R8N0; by sequence model)
- Paraburkholderia phymatum (strain DSM 17167 / CIP 108236 / LMG 21445 / STM815) (Burkholderia phymatum): tsaD (B2JP66; by sequence model)
- Paraburkholderia xenovorans (strain LB400): tsaD (Q13RW9; by sequence model)
- Paracidovorax citrulli (strain AAC00-1) (Acidovorax citrulli): tsaD (A1TP41; by sequence model)
- Paracoccus denitrificans (strain Pd 1222): tsaD (A1B3J6; by sequence model)
- Paramagnetospirillum magneticum (strain ATCC 700264 / AMB-1) (Magnetospirillum magneticum): tsaD (Q2VYV2; by sequence model)
- Parastagonospora nodorum (strain SN15 / ATCC MYA-4574 / FGSC 10173) (Glume blotch fungus) (Phaeosphaeria nodorum): KAE1 (Q0TVK3; by sequence model)
- Parasynechococcus marenigrum (strain WH8102): tsaD (Q7U573; by sequence model)
- Pectobacterium atrosepticum (strain SCRI 1043 / ATCC BAA-672) (Erwinia carotovora subsp. atroseptica): tsaD (Q6D9D3; by sequence model)
- Pectobacterium carotovorum subsp. carotovorum (strain PC1): tsaD (C6DKG9; by sequence model)
- Pediococcus pentosaceus (strain ATCC 25745 / CCUG 21536 / LMG 10740 / 183-1w): tsaD (Q03E69; by sequence model)
- Pelagibacter ubique (strain HTCC1062): tsaD (Q4FNV6; by sequence model)
- Pelobacter propionicus (strain DSM 2379 / NBRC 103807 / OttBd1): tsaD (A1ARX8; by sequence model)
- Pelodictyon phaeoclathratiforme (strain DSM 5477 / BU-1): tsaD (B4SBN2; by sequence model)
- Persephonella marina (strain DSM 14350 / EX-H1): tsaD (C0QTG9; by sequence model)
- Phocaeicola vulgatus (strain ATCC 8482 / DSM 1447 / JCM 5826 / CCUG 4940 / NBRC 14291 / NCTC 11154) (Bacteroides vulgatus): tsaD (A6L5E2; by sequence model)
- Photobacterium profundum (strain SS9): tsaD (Q6LV10; by sequence model)
- Photorhabdus laumondii subsp. laumondii (strain DSM 15139 / CIP 105565 / TT01) (Photorhabdus luminescens subsp. laumondii): tsaD (Q7N0B6; by sequence model)
- Phytoplasma australiense: tsaD (B1V8Z6; by sequence model)
- Phytoplasma mali (strain AT): tsaD (B3R0M3; by sequence model)
- Picosynechococcus sp. (strain ATCC 27264 / PCC 7002 / PR-6) (Agmenellum quadruplicatum): tsaD (B1XJF0; by sequence model)
- Picrophilus torridus (strain ATCC 700027 / DSM 9790 / JCM 10055 / NBRC 100828 / KAW 2/3): PTO0374 (Q6L243; by sequence model)
- Polaromonas naphthalenivorans (strain CJ2): tsaD (A1VM52; by sequence model)
- Polaromonas sp. (strain JS666 / ATCC BAA-500): tsaD (Q127W3; by sequence model)
- Polynucleobacter asymbioticus (strain DSM 18221 / CIP 109841 / QLW-P1DMWA-1) (Polynucleobacter necessarius subsp. asymbioticus): tsaD (A4SZK1; by sequence model)
- Polynucleobacter necessarius subsp. necessarius (strain STIR1): tsaD (B1XVZ2; by sequence model)
- Porphyromonas gingivalis (strain ATCC BAA-308 / W83): tsaD (Q7MU42; by sequence model)
- Prochlorococcus marinus (strain AS9601): tsaD (A2BPV2; by sequence model)
- Prochlorococcus marinus (strain MIT 9215): tsaD (A8G3I5; by sequence model)
- Prochlorococcus marinus (strain MIT 9301): tsaD (A3PBJ3; by sequence model)
- Prochlorococcus marinus (strain MIT 9303): tsaD (A2C7G2; by sequence model)
- Prochlorococcus marinus (strain MIT 9312): tsaD (Q31C64; by sequence model)
- Prochlorococcus marinus (strain MIT 9313): tsaD (Q7V660; by sequence model)
- Prochlorococcus marinus (strain MIT 9515): tsaD (A2BVD2; by sequence model)
- Prochlorococcus marinus (strain NATL1A): tsaD (A2C0S7; by sequence model)
- Prochlorococcus marinus (strain NATL2A): tsaD (Q46GV3; by sequence model)
- Prochlorococcus marinus (strain SARG / CCMP1375 / SS120): tsaD (Q7VDB5; by sequence model)
- Prochlorococcus marinus subsp. pastoris (strain CCMP1986 / NIES-2087 / MED4): tsaD (Q7V2K6; by sequence model)
- Prosthecochloris aestuarii (strain DSM 271 / SK 413): tsaD (B4S5Q4; by sequence model)
- Proteus mirabilis (strain HI4320): tsaD (B4EW57; by sequence model)
- Protochlamydia amoebophila (strain UWE25): tsaD (Q6MD07; by sequence model)
- Pseudoalteromonas translucida (strain TAC 125): tsaD (Q3IHX1; by sequence model)

Enzyme classification: EC 2.3.1.234, N(6)-L-threonylcarbamoyladenine synthase
Gene Ontology function: GO:0061711 tRNA N(6)-L-threonylcarbamoyladenine synthase activity
Cross-references: MetaCyc RXN-14570
Rhea entry RHEA:37059. (part 2 of 3)
